Reaction catalysed:
- sucrose + a (1->6)-alpha-D-glucan = D-fructose + a (1->6)-alpha-D-glucan containing a (1->2)-alpha-D-glucose branch

This is EC 2.4.1.373, alpha-(1->2) branching sucrase.
Class: Transferases (EC 2.-.-.-) > Glycosyltransferases (EC 2.4.-.-) > Hexosyltransferases (EC 2.4.1.-)
Comments:
- The glucansucrases transfer a D-glusosyl residue from sucrose to a glucan chain.
- They are classified based on the linkage by which they attach the transferred residue.
- In some cases, in which the enzyme forms more than one linkage type, classification relies on the relative proportion of the linkages that are generated.
- This enzyme introduces alpha(1->2) branches into (1->6)-alpha-D-glucans.
